Organism: Mus musculus

Ligands in cell-cell communication lists:
1. Ihh (Indian hedgehog protein): listed by Baccin 2020, Cain 2020, CellTalkDB, ConnectomeDB2025, NicheNet v1, OmniPath ligrecextra, Skelly 2018, Yuzwa 2016; inferred from the human pair; predicted; stimulation; secreted ligand; curators' verdict: not expressed; PMID 15645142, 9811851, 29274272, 23331499
2. Shh (Sonic hedgehog protein): listed by Baccin 2020, Cain 2020, CellTalkDB, ConnectomeDB2025, NicheNet v1, OmniPath ligrecextra, Skelly 2018, Yuzwa 2016; inferred from the human pair; predicted; stimulation; secreted ligand; curators' verdict: not expressed; PMID 30166346, 25448692, 9811851, 23331499
3. Dhh (Desert hedgehog protein): listed by Baccin 2020, Cain 2020, ConnectomeDB2025, NicheNet v1, OmniPath ligrecextra, Skelly 2018, Yuzwa 2016; inferred from the human pair; stimulation; secreted ligand; curators' verdict: not expressed; PMID 9811851, 11331587, 23331499
4. Itgb1 (Integrin beta-1): listed by NicheNet v1; predicted
5. Itgb2 (Integrin beta-2): listed by NicheNet v1; predicted
6. Itgb7 (Integrin beta-7): listed by NicheNet v1; predicted
7. Ntn1 (Netrin-1): listed by NicheNet v1; predicted
8. Ntn3 (Netrin-3): listed by NicheNet v1; predicted

Receptor: Ptch2
Protein name: Protein patched homolog 2